A human gene variant entry

Variations:
  *28 TA repeat; dbSNP: rs8175347
  *37 TA repeat; ClinVar: 226028; dbSNP: rs8175347
  *6 mutation G71R; ClinVar: 12280; dbSNP: rs4148323

This variant is UGT1A1 polymorphism for poor drug metabolism.
KEGG variant 54658v1, Homo sapiens
Type: 
Gene: UGT1A1  UDP-glucuronosyltransferase 1A1 precursor

References:
  Gammal RS et al. Clinical Pharmacogenetics Implementation Consortium (CPIC) Guideline for UGT1A1 and Atazanavir Prescribing. Clin Pharmacol Ther 99:363-9 (2016) PMID:26417955
